# SHH, sonic hedgehog (Homo sapiens)

Lipid-related gene in the LIPID MAPS Proteome Database (LMP002984). Gene ID 6469. UniProt Q15465.

Synonyms: HHG1; HLP3; HPE3; MCOPCB5; SMMCI; TPT; TPTPS
Alternate names: sonic hedgehog protein; sonic hedgehog homolog
Map Location: 7q36
Summary: This gene encodes a protein that is instrumental in patterning the early embryo. It has been implicated as the key inductive signal in patterning of the ventral neural tube, the anterior-posterior limb axis, and the ventral somites. Of three human proteins showing sequence and functional similarity to the sonic hedgehog protein of Drosophila, this protein is the most similar. The protein is made as a precursor that is autocatalytically cleaved; the N-terminal portion is soluble and contains the signalling activity while the C-terminal portion is involved in precursor processing. More importantly, the C-terminal product covalently attaches a cholesterol moiety to the N-terminal product, restricting the N-terminal product to the cell surface and preventing it from freely diffusing throughout the developing embryo. Defects in this protein or in its signalling pathway are a cause of holoprosencephaly (HPE), a disorder in which the developing forebrain fails to correctly separate into right and left hemispheres. HPE is manifested by facial deformities. It is also thought that mutations in this gene or in its signalling pathway may be responsible for VACTERL syndrome, which is characterized by vertebral defects, anal atresia, tracheoesophageal fistula with esophageal atresia, radial and renal dysplasia, cardiac anomalies, and limb abnormalities. Additionally, mutations in a long range enhancer located approximately 1 megabase upstream of this gene disrupt limb patterning and can result in preaxial polydactyly. [provided by RefSeq, Jul 2008]
Disease: Holoprosencephaly 3 (HPE3) [MIM
Disease: Microphthalmia, isolated, with coloboma, 5 (MCOPCB5) [MIM
Disease: Preaxial polydactyly 2 (PPD2) [MIM
Disease: Solitary median maxillary central incisor (SMMCI) [MIM
Disease: Triphalangeal thumb-polysyndactyly syndrome (TPTPS) [MIM
Function: Intercellular signal essential for a variety of patterning events during development: signal produced by the notochord that induces ventral cell fate in the neural tube and somites, and the polarizing signal for patterning of the anterior- posterior axis of the developing limb bud. Displays both floor plate- and motor neuron-inducing activity. The threshold concentration of N-product required for motor neuron induction is 5-fold lower than that required for floor plate induction. Activates the transcription of target genes by interacting with its receptor PTCH1 to prevent normal inhibition by PTCH1 on the constitutive signaling activity of SMO (By similarity).
Ptm: Cholesterylation is required for N-product targeting to lipid rafts and multimerization.
Ptm: N-palmitoylation of Cys-24 by HHAT is required for N-product multimerization and full activity.
Ptm: The C-terminal domain displays an autoproteolysis activity and a cholesterol transferase activity. Both activities result in the cleavage of the full-length protein and covalent attachment of a cholesterol moiety to the C-terminal of the newly generated N- terminal fragment (N-product). The N-product is the active species in both local and long-range signaling, whereas the C-product has no signaling activity.
Similarity: Belongs to the hedgehog family.
Subcellular Location: Sonic hedgehog protein C-product: Secreted, extracellular space . Note=The C-terminal peptide diffuses from the cell.
Subcellular Location: Sonic hedgehog protein N-product: Cell membrane {ECO
Subunit: Interacts with HHATL/GUP1 which negatively regulates HHAT-mediated palmitoylation of the SHH N-terminus. N-product is active as a multimer. Interacts with BOC and CDON (By similarity). Interacts with HHIP. {ECO
Tissue Specificity: Expressed in fetal intestine, liver, lung, and kidney. Not expressed in adult tissues.
KEGG pathways: Basal cell carcinoma; Hedgehog signaling pathway
GO function: calcium ion binding (IDA); glycosaminoglycan binding (IEA); laminin-1 binding (ISS); morphogen activity (NAS); patched binding (IDA); peptidase activity (IEA); zinc ion binding (IDA)
GO process: androgen metabolic process (ISS); apoptotic signaling pathway (ISS); artery development (IEA); axon guidance (ISS); Bergmann glial cell differentiation (IEA); blood coagulation (IEA); branching involved in salivary gland morphogenesis (IEA); branching involved in ureteric bud morphogenesis (ISS); branching morphogenesis of an epithelial tube (ISS); bud outgrowth involved in lung branching (IEA); camera-type eye development (IEA); canonical Wnt signaling pathway (IEA); CD4-positive or CD8-positive, alpha-beta T cell lineage commitment (IDA); cell-cell signaling (ISS); cell development (ISS); cell fate specification (ISS); cellular response to lithium ion (IEA); central nervous system development (ISS); cerebellar granule cell precursor proliferation (ISS); determination of left/right asymmetry in lateral mesoderm (ISS); dorsal/ventral neural tube patterning (IEA); dorsal/ventral pattern formation (ISS); ectoderm development (IEA); embryo development (ISS); embryonic digestive tract morphogenesis (IEA); embryonic digit morphogenesis (ISS); embryonic foregut morphogenesis (IEA); embryonic forelimb morphogenesis (IEA); embryonic hindlimb morphogenesis (IEA); embryonic limb morphogenesis (ISS); embryonic pattern specification (TAS); embryonic skeletal system development (IEA); endocytosis (IEA); epithelial cell proliferation involved in salivary gland morphogenesis (IEA); epithelial-mesenchymal signaling involved in prostate gland development (IDA); establishment of cell polarity (IEA); forebrain development (ISS); formation of anatomical boundary (IEA); hair follicle morphogenesis (IEA); heart development (ISS); heart looping (ISS); hindbrain development (ISS); hindgut morphogenesis (IEA); inner ear development (IEA); intein-mediated protein splicing (IEA); intermediate filament organization (IEA); left lung development (IEA); limb bud formation (IEA); lung-associated mesenchyme development (IEA); lung development (ISS); lung epithelium development (IEA); lung lobe morphogenesis (IEA); lymphoid progenitor cell differentiation (IMP); male genitalia development (ISS); mesenchymal cell proliferation involved in lung development (IEA); mesenchymal smoothened signaling pathway involved in prostate gland development (IEA); metanephric mesenchymal cell proliferation involved in metanephros development (ISS); metanephros development (ISS); midbrain development (ISS); multicellular structure septum development (IEA); myoblast differentiation (IEA); myotube differentiation (IEA); negative regulation of alpha-beta T cell differentiation (IEA); negative regulation of apoptotic process (ISS); negative regulation of canonical Wnt signaling pathway (IEA); negative regulation of cell differentiation (ISS); negative regulation of cell migration (ISS); negative regulation of cholesterol efflux (ISS); negative regulation of kidney smooth muscle cell differentiation (ISS); negative regulation of mesenchymal cell apoptotic process (IEA); negative regulation of proteasomal ubiquitin-dependent protein catabolic process (IEA); negative regulation of T cell proliferation (IEA); negative regulation of transcription elongation from RNA polymerase II promoter (IEA); negative regulation of transcription from RNA polymerase II promoter (ISS); negative regulation of ureter smooth muscle cell differentiation (ISS); negative thymic T cell selection (ISS); neural crest cell migration (ISS); neuroblast proliferation (ISS); neuron fate commitment (ISS); odontogenesis of dentin-containing tooth (IEA); oligodendrocyte development (IEA); organ formation (IEA); osteoblast development (IEA); palate development (IEA); pancreas development (IEA); patterning of blood vessels (ISS); pattern specification process (ISS); polarity specification of anterior/posterior axis (ISS); positive regulation of alpha-beta T cell differentiation (ISS); positive regulation of cell division (IDA); positive regulation of cell proliferation (ISS); positive regulation of epithelial cell proliferation involved in prostate gland development (IEA); positive regulation of hh target transcription factor activity (ISS); positive regulation of immature T cell proliferation in thymus (ISS); positive regulation of kidney smooth muscle cell differentiation (ISS); positive regulation of mesenchymal cell proliferation involved in ureter development (ISS); positive regulation of neuroblast proliferation (IEA); positive regulation of oligodendrocyte differentiation (IEA); positive regulation of protein import into nucleus (IEA); positive regulation of sclerotome development (IDA); positive regulation of skeletal muscle cell proliferation (IEA); positive regulation of skeletal muscle tissue development (IEA); positive regulation of smoothened signaling pathway (IDA); positive regulation of striated muscle cell differentiation (IEA); positive regulation of T cell differentiation in thymus (ISS); positive regulation of transcription, DNA-templated (IDA); positive regulation of transcription from RNA polymerase II promoter (ISS); positive regulation of ureter smooth muscle cell differentiation (ISS); positive regulation of Wnt signaling pathway (IEA); positive thymic T cell selection (ISS); primary prostatic bud elongation (IEA); prostate epithelial cord elongation (IEA); prostate gland development (ISS); protein localization to nucleus (IEA); regulation of cell proliferation (ISS); regulation of mesenchymal cell proliferation involved in prostate gland development (IEA); regulation of nodal signaling pathway involved in determination of lateral mesoderm left/right asymmetry (NAS); regulation of odontogenesis (ISS); regulation of prostatic bud formation (IEA); regulation of protein localization to nucleus (IDA); regulation of proteolysis (ISS); renal system development (IEP); right lung development (IEA); salivary gland cavitation (IEA); smoothened signaling pathway (IEP); smoothened signaling pathway involved in regulation of cerebellar granule cell precursor cell proliferation (IEA); somite development (ISS); spinal cord dorsal/ventral patterning (IEA); spinal cord motor neuron differentiation (IEA); stem cell development (ISS); striated muscle tissue development (IEA); T cell differentiation in thymus (ISS); telencephalon regionalization (IEA); thalamus development (IEA); thymus development (ISS); thyroid gland development (IEA); trachea morphogenesis (IEA); vasculogenesis (ISS); ventral midline development (TAS)
GO component: cell surface (ISS); extracellular matrix (IEA); extracellular space (IDA); membrane raft (ISS); nucleus (IEA); plasma membrane (IEA)
Domains: Hedgehog protein; Hedgehog protein, Hint domain; Hedgehog signalling/DD-peptidase zinc-binding domain; Hedgehog, N-terminal signalling domain; Hedgehog/Intein (Hint) domain; Hint domain C-terminal; Hint domain N-terminal; Intein splice site